Equation: an N-acyl-D-glutamate + H2O = D-glutamate + a carboxylate
Left side:
- an N-acyl-D-glutamate [N-acyl-D-glutamates(2−)]: CHEBI:17503; formula C6H6NO5R, charge -2; SMILES [1*]C(=O)N[C@H](CCC(=O)[O-])C(=O)[O-]
- H2O [water]: CHEBI:15377; formula H2O, charge 0; SMILES O
Right side:
- D-glutamate [D-glutamate(1−)]: CHEBI:29986; formula C5H8NO4, charge -1; SMILES [NH3+][C@H](CCC(=O)[O-])C(=O)[O-]
- a carboxylate [carboxylic acid anion]: CHEBI:29067; formula CO2R, charge -1; SMILES [1*]C(=O)[O-]
Reaction SMILES (left to right): [1*]C(=O)N[C@H](CCC(=O)[O-])C(=O)[O-].[H]O[H]>>[NH3+][C@H](CCC(=O)[O-])C(=O)[O-].[1*]C(=O)[O-]
Status: approved, chemically balanced.

Enzymes curated in Swiss-Prot (1 proteins, 1 organisms):
- Alcaligenes xylosoxydans xylosoxydans (Achromobacter xylosoxidans): dag (P94211; experimental; PMID:8537313)

Literature: PMID:7549100, PMID:8537313, PMID:8829533

Enzyme classification: EC 3.5.1.82, N-acyl-D-glutamate deacylase
Gene Ontology function: GO:0047421 N-acyl-D-glutamate deacylase activity
Cross-references: MetaCyc 3.5.1.82-RXN; KEGG R01581
Rhea entry RHEA:12833.
